# Kyanoviridae 5-phosphoribosylformylglycinamide amidotransferase
KEGG ortholog K27932

Functional classification:
KEGG Orthology (KO) > Not Included in Pathway or Brite > Unclassified: genetic information processing > Viral proteins
